Reaction: Hep 2 enoyl CoA (MNXM1093195) + FADH2 (MNXM1105762) = Heptanoyl-COA (MNXM1093205) + FAD (MNXM1364149)
Not balanced or not checked.

The same reaction in each source database:
- BiGG: Flavin adenine dinucleotide reduced + Hep 2 enoyl CoA = Flavin adenine dinucleotide oxidized + Heptanoyl-COA

Names: Acyl CoA dehydrogenase heptanoyl CoA

Source identifiers: BiGG ACOAD10f
MetaNetX MNXR154230
